Automatic matches of the figure's words to Homo sapiens gene names (unchecked): TGFB1, CASP14, CASP1, WNT2B, WNT9A, WNT9B, WNT10A, WNT7A, WNT7B, WNT8A, WNT8B, WNT10B, WNT11, CASP3, CASP4, CASP5, AXIN2, CTNNB1, CASP2, CASP10, TGFB2, TGFB3, WNT16, CASP12, WNT1, CASP6, WNT5B, WNT4, AXIN1, WNT6, WNT5A, CASP7, CASP8, CASP9, WNT3A, WNT3, WNT2

Caption: TGF-β receptor signaling is proposed to facilitate successful recovery from cellular damage by interacting with the Wnt-β-catenin pathway. Genetic ablation of the TGF-β receptor in proximal tubule inhibits normal nuclear localization of β-catenin resulting in increased death, cell cycle arrest and expression of fibrotic factors.
Paper: Surprising Enhancement of Fibrosis by Tubule-Specific Deletion of the TGF-β Receptor: A New Twist on an Old Paradigm. David P. Basile, et al. J Am Soc Nephrol. 2017 Dec;28(12):3427-3429. PMC5698084, F1
Pathway figure: TGFB receptor signaling is proposed to facilitate successful recovery from cellular damage by interacting with the Wnt-Beta-catenin pathway
